Pathway figure: Transcriptional Regulation of the Hippo Pathway: Current Understanding and Insights from Single-Cell Technologies
Paper: Transcriptional Regulation of the Hippo Pathway: Current Understanding and Insights from Single-Cell Technologies. Sayantanee Paul, et al. Cells. 2022 Jul;11(14):2225. PMC9317057, F1
Possible Homo sapiens genes, matched automatically to the figure's text: RHO, NF2, SAV1, MST1, LATS1, LATS2, AMOT, TAOK2, TAOK3, TAOK1

Caption: Regulation of YAP/TAZ activity by key signaling events. Schematic representation of the core components of the Hippo pathway. When the pathway is ON, a cascade of core kinases, composed of MST1/2 and LATS1/2, trigger phosphorylation of YAP/TAZ, which results in degradation or cytoplasmic retention of YAP/TAZ by 14-3-3. Various other signaling pathways and upstream effectors such as GPCRs (G protein-coupled receptors), TAOK family kinases, cell polarity, and adhesion regulators influence the activity of YAP/TAZ [,,,]. Mechanical cues relayed by extracellular-matrix-binding integrins and GPCR-mediated actin polymerization can inactivate the pathway. Unphosphorylated YAP/TAZ translocate into the nucleus, where it interacts with TEAD(1-4) and other cofactors. Together, they fuel the expression of pro-tumorigenic genes that can contribute to metastasis, transcriptional addiction, and drug resistance. Figure created with BioRender.com.
